FOXF1: innate immunity interactions
Curated in InnateDB. Organism: Homo sapiens.

MECP2 interacts with FOXF1 (transcriptional regulation; FOXF1 dna). chromatin immunoprecipitation assay, gastric adenocarcinoma cell line, PMID 28131747